MNXR201013: reaction in the MetaNetX namespace

Reaction: UDP + 3-O-{beta-D-GlcA-(1->[3)-alpha-D-Xyl-(1->3)-beta-D-GlcA-(1->](n)-4)-beta-D-Xyl-(1->4)-Rib-ol-P-Rib-ol-P-3-beta-D-GalNAc-(1->3)-beta-D-GlcNAc-(1->4)-O-6-P-alpha-D-Man}-L-Thr-[protein] = UDP-alpha-D-glucuronate + 3-O-{(1->[3)-alpha-D-Xyl-(1->3)-beta-D-GlcA-(1->](n)-4)-beta-D-Xyl-(1->4)-Rib-ol-P-Rib-ol-P-3-beta-D-GalNAc-(1->3)-beta-D-GlcNAc-(1->4)-O-6-P-alpha-D-Man}-L-Thr-[protein]
Not balanced or not checked.
Compounds:
- UDP (MNXM1102128; chebi:58223), C9H11N2O12P2, charge -3, SMILES O=C1C=CN([C@@H]2O[C@H](COP(=O)([O-])OP(=O)([O-])[O-])[C@@H](O)[C@H]2O)C(=O)N1
- 3-O-{beta-D-GlcA-(1->[3)-alpha-D-Xyl-(1->3)-beta-D-GlcA-(1->](n)-4)-beta-D-Xyl-(1->4)-Rib-ol-P-Rib-ol-P-3-beta-D-GalNAc-(1->3)-beta-D-GlcNAc-(1->4)-O-6-P-alpha-D-Man}-L-Thr-[protein] (MNXM1560843; rheaP:17486)
- UDP-alpha-D-glucuronate (MNXM1104890; chebi:58052), C15H19N2O18P2, charge -3, SMILES O=C1C=CN([C@@H]2O[C@H](COP(=O)([O-])OP(=O)([O-])O[C@H]3O[C@H](C(=O)[O-])[C@@H](O)[C@H](O)[C@H]3O)[C@@H](O)[C@H]2O)C(=O)N1
- 3-O-{(1->[3)-alpha-D-Xyl-(1->3)-beta-D-GlcA-(1->](n)-4)-beta-D-Xyl-(1->4)-Rib-ol-P-Rib-ol-P-3-beta-D-GalNAc-(1->3)-beta-D-GlcNAc-(1->4)-O-6-P-alpha-D-Man}-L-Thr-[protein] (MNXM1560841; rheaP:17484)

The same reaction in each source database:
- Rhea 67924: 3-O-{(1->[3)-alpha-D-Xyl-(1->3)-beta-D-GlcA-(1->](n)-4)-beta-D-Xyl-(1->4)-Rib-ol-P-Rib-ol-P-3-beta-D-GalNAc-(1->3)-beta-D-GlcNAc-(1->4)-O-6-P-alpha-D-Man}-L-Thr-[protein] + UDP-alpha-D-glucuronate = 3-O-{beta-D-GlcA-(1->[3)-alpha-D-Xyl-(1->3)-beta-D-GlcA-(1->](n)-4)-beta-D-Xyl-(1->4)-Rib-ol-P-Rib-ol-P-3-beta-D-GalNAc-(1->3)-beta-D-GlcNAc-(1->4)-O-6-P-alpha-D-Man}-L-Thr-[protein] + UDP + H(+)
